IgD - Ig lambda 2 immunoglobulin complex, constant regions
Organism: Homo sapiens
Complex Portal accession: CPX-6907
Also called: IgD antibody complex
Assembly: Heterotetramer

Membrane-bound or secreted glycoprotein produced by B lymphocytes. In the recognition phase of humoral immunity, the membrane-bound immunoglobulins serve as receptors which, upon binding of a specific antigen, trigger the clonal expansion and differentiation of B lymphocytes into immunoglobulin-secreting plasma cells. Secreted immunoglobulins (also known as antibodies) mediate the effector phase of humoral immunity, which results in the elimination of bound antigens. IgD is the major antigen receptor isotype on the surface of most peripheral B-cells, where it is coexpressed with IgM. IgM and IgD molecules present on B cells have identical V regions and antigen-binding sites.

Properties: Immunoglobulins consist of two heavy (H) and two light (L) chain subunits. All subunits both contain extracellular constant and variable domains; the variable domains are omitted from this entry as they are unique to each B cell. The antigen binding site is formed by three regions of sequence variability (the complementarity determining regions, or CDRs) of one heavy chain pairing with the three CDRs of its associated light chain. The variable domains are assembled by a process called V-(D)-J rearrangement and can then be subjected to somatic hypermutations which, after exposure to antigen and selection, allow affinity maturation for a particular antigen. Thus, each immunoglobulin has two antigen binding sites with remarkable affinity for a specific antigen.

Gene Ontology: plasma membrane (GO:0005886); adaptive immune response (GO:0002250); antigen binding (GO:0003823); immunoglobulin receptor binding (GO:0034987); IgD immunoglobulin complex (GO:0071738); B cell receptor signaling pathway (GO:0050853); extracellular space (GO:0005615)

Components:
1. IGHD (Immunoglobulin heavy constant delta, UniProt P01880), 2 copies
2. UniProt P0CG05, 2 copies

Reactome: R-HSA-983674
Evidence: biological system reconstruction evidence based on inference from background scientific knowledge used in manual assertion (ECO:0005547)
References: PMID 20176268